Organism: Homo sapiens
Source: CORUM
Purification: anti bait coimmunoprecipitation
Reference: PMID 10748105

Subunits (2):
- MLH1 (mutL homolog 1): DNA mismatch repair protein Mlh1
- PMS1 (PMS1 homolog 1, mismatch repair system component): PMS1 protein homolog 1

Complex: MutL-beta complex
The results provide evidence for the association of hPMS1 with hMLH1 as a heterodimer in human epithelial cancer cells. Normal levels of hMLH1 protein appear to be important in maintaining normal levels of hPMS1 and hPMS2 proteins, suggesting that PMS proteins are unstable in the absence of hMLH1.
Synonyms: MLH1-PMS1 complex
Functions: DNA binding; nucleus; DNA repair; DNA damage response
